Pathway: UMP biosynthesis via de novo pathway
Organism: Latilactobacillus sakei subsp. sakei (strain 23K) (Lactobacillus sakei subsp. sakei)

Class: Pyrimidine metabolism

Sub-pathway: (S)-dihydroorotate from bicarbonate
Step 1 of 3: Carbamoyl phosphate synthase large chain, gene carB (LCA_0955), UniProt Q38X24, EC 6.3.4.16, 6.3.5.5
  hydrogencarbonate + L-glutamine + 2 ATP + H2O = carbamoyl phosphate + L-glutamate + 2 ADP + phosphate + 2 H(+) [RHEA:18633]
  hydrogencarbonate + NH4(+) + 2 ATP = carbamoyl phosphate + 2 ADP + phosphate + 2 H(+) [RHEA:18029]
  Cofactors: Mg(2+), Mn(2+)
  Evidence for the pathway: by sequence model
Step 2 of 3: Aspartate carbamoyltransferase catalytic subunit, gene pyrB (LCA_0952), UniProt Q38X27, EC 2.1.3.2
  carbamoyl phosphate + L-aspartate = N-carbamoyl-L-aspartate + phosphate + H(+) [RHEA:20013]
  Evidence for the pathway: by sequence model
Step 3 of 3: Dihydroorotase, gene pyrC (LCA_0953), UniProt Q38X26, EC 3.5.2.3
  (S)-dihydroorotate + H2O = N-carbamoyl-L-aspartate + H(+) [RHEA:24296]
  Cofactors: Zn(2+)
  Evidence for the pathway: by sequence model

Sub-pathway: orotate from (S)-dihydroorotate (NAD(+) route)
Step 1 of 1: Dihydroorotate dehydrogenase B (NAD(+)), catalytic subunit, gene pyrD (LCA_0957), UniProt Q38X22, EC 1.3.1.14
  (S)-dihydroorotate + NAD(+) = orotate + NADH + H(+) [RHEA:13513]
  Cofactors: FMN
  Location: Cytoplasm

Sub-pathway: UMP from orotate
Step 2 of 2: Orotidine 5'-phosphate decarboxylase, gene pyrF (LCA_0958), UniProt Q38X21, EC 4.1.1.23
  orotidine 5'-phosphate + H(+) = UMP + CO2 [RHEA:11596]
  Function: Catalyzes the decarboxylation of orotidine 5'-monophosphate (OMP) to uridine 5'-monophosphate (UMP).
  Evidence for the pathway: by sequence model
